beta-hexachlorocyclohexane
Homo sapiens, Comparative Toxicogenomics Database, MeSH C023888

Beta-hexachlorocyclohexane results in increased expression of mRNA:
- CYP27A1, CYP7A1, CYP8B1, NR1H4 (PMID 28392238)
- ABCG8, SCD, SREBF1 (PMID 27203212)
- BRCA1, CCND1 (PMID 20206645)
- PGR, TFF1 (PMID 16242299)
- ESR1 (PMID 21295777)
- KLK3 (PMID 33207735)
- PRL (PMID 8968093)

Beta-hexachlorocyclohexane results in increased expression of protein:
- ABCG8, FASN, SCD, SREBF1 (PMID 27203212)
- ERBB2, MMP9 (PMID 12948864)

Beta-hexachlorocyclohexane results in decreased expression of protein:
- ESR1, MAPK1, MAPK3 (PMID 12948864)
- ACADM, ACADS (PMID 28397872)
- SERPINA7 (PMID 19750101)

Beta-hexachlorocyclohexane results in decreased expression of mRNA:
- ACADM, ACADS (PMID 28397872)
- ESR1 (PMID 20206645)

Beta-hexachlorocyclohexane results in increased activity of protein:
- ESR1, ESR2 (PMID 15064155)
- ERBB2 (PMID 11222871)

Beta-hexachlorocyclohexane affects the expression of protein:
- AHR, AR (PMID 33207735)

Beta-hexachlorocyclohexane results in increased methylation of promoter:
- ABL1 (PMID 35788154)

Beta-hexachlorocyclohexane results in increased phosphorylation of protein:
- H2AX (PMID 33207735)

Beta-hexachlorocyclohexane results in increased expression of:
- PGR (PMID 2479123)

Interactions in context:
- ADIPOQ gene SNP affects the susceptibility to beta-hexachlorocyclohexane (PMID 27883041)
- [ADIPOQ gene SNP affects the susceptibility to beta-hexachlorocyclohexane] which affects the expression of ADIPOQ protein (PMID 27883041, 27883041)
- 2-methyl-2H-pyrazole-3-carboxylic acid (2-methyl-4-o-tolylazophenyl)amide affects the reaction [beta-hexachlorocyclohexane affects the expression of AHR protein] (PMID 33207735)
- benzyloxycarbonylleucyl-leucyl-leucine aldehyde affects the reaction [beta-hexachlorocyclohexane affects the expression of AHR protein] (PMID 33207735)
- beta-hexachlorocyclohexane inhibits the reaction [Dihydrotestosterone results in increased activity of AR protein] (PMID 26022396)
- bicalutamide affects the reaction [beta-hexachlorocyclohexane affects the expression of AR protein] (PMID 33207735)
- 2-(2-amino-3-methoxyphenyl)-4H-1-benzopyran-4-one inhibits the reaction [beta-hexachlorocyclohexane results in increased expression of BRCA1 mRNA] (PMID 20206645)
- Fulvestrant inhibits the reaction [beta-hexachlorocyclohexane results in increased expression of BRCA1 mRNA] (PMID 20206645)
- Fulvestrant inhibits the reaction [beta-hexachlorocyclohexane results in increased expression of CCND1 mRNA] (PMID 20206645)
- 2-(4-morpholinyl)-8-phenyl-4H-1-benzopyran-4-one promotes the reaction [beta-hexachlorocyclohexane promotes the reaction [ERBB2 protein binds to ERBB3 protein]] (PMID 12439862)
- afimoxifene inhibits the reaction [beta-hexachlorocyclohexane promotes the reaction [ERBB2 protein binds to ERBB3 protein]] (PMID 12439862)
- beta-hexachlorocyclohexane promotes the reaction [ERBB2 protein binds to ERBB3 protein] (PMID 12439862)
- 2-(2-amino-3-methoxyphenyl)-4H-1-benzopyran-4-one inhibits the reaction [beta-hexachlorocyclohexane results in decreased expression of ESR1 mRNA] (PMID 20206645)
- Fulvestrant inhibits the reaction [beta-hexachlorocyclohexane results in decreased expression of ESR1 mRNA] (PMID 20206645)
- GSTM1 gene polymorphism affects the susceptibility to beta-hexachlorocyclohexane (PMID 22310945)
- bicalutamide inhibits the reaction [beta-hexachlorocyclohexane results in increased expression of KLK3 mRNA] (PMID 33207735)
- beta-hexachlorocyclohexane results in increased phosphorylation of and results in increased activity of MAPK1 protein (PMID 20206645)
- beta-hexachlorocyclohexane results in increased phosphorylation of and results in increased activity of MAPK3 protein (PMID 20206645)
- beta-hexachlorocyclohexane binds to and results in increased activity of NR1I2 protein (PMID 21115097)
- 2-(2-amino-3-methoxyphenyl)-4H-1-benzopyran-4-one inhibits the reaction [beta-hexachlorocyclohexane results in increased expression of PGR mRNA] (PMID 20206645)
- beta-hexachlorocyclohexane inhibits the reaction [16 alpha-ethyl-21-hydroxy-19-nor-4-pregnene-3,20-dione results in increased activity of PGR protein] (PMID 26022396)
- Fulvestrant inhibits the reaction [beta-hexachlorocyclohexane results in increased expression of PGR mRNA] (PMID 20206645)
- ICI 164384 inhibits the reaction [beta-hexachlorocyclohexane results in increased expression of PGR mRNA] (PMID 16242299)
- ICI 164384 inhibits the reaction [beta-hexachlorocyclohexane results in increased expression of PRL mRNA] (PMID 8968093)
- beta-hexachlorocyclohexane results in increased phosphorylation of and results in increased activity of SRC protein (PMID 20206645)
- 2-(2-amino-3-methoxyphenyl)-4H-1-benzopyran-4-one inhibits the reaction [beta-hexachlorocyclohexane results in increased expression of TFF1 mRNA] (PMID 20206645)
- Fulvestrant inhibits the reaction [beta-hexachlorocyclohexane results in increased expression of TFF1 mRNA] (PMID 20206645)
- ICI 164384 inhibits the reaction [beta-hexachlorocyclohexane results in increased expression of TFF1 mRNA] (PMID 16242299, 8968093)
- beta-hexachlorocyclohexane affects the expression of and affects the secretion of TSHB protein (PMID 19750101)

Effects on cell and tissue processes:
- beta-hexachlorocyclohexane results in decreased acetylcholinesterase activity, in Serum (PMID 31004929)
- beta-hexachlorocyclohexane results in decreased aerobic electron transport chain, in Hep G2 Cells (PMID 28397872)
- beta-hexachlorocyclohexane results in increased cell population proliferation, in Mammary Glands, Human, Cell Line, Tumor (PMID 8968093)
- beta-hexachlorocyclohexane results in increased cell population proliferation, in MCF-7 Cells (PMID 8968093)
- ICI 164384 inhibits the reaction [beta-hexachlorocyclohexane results in increased cell population proliferation], in MCF-7 Cells (PMID 8968093)
- beta-hexachlorocyclohexane results in decreased DNA methylation, in Blood (PMID 20064773)
- beta-hexachlorocyclohexane affects glutathione metabolic process, in Hep G2 Cells (PMID 33207735)
- beta-hexachlorocyclohexane affects glutathione metabolic process, in Prostate, Cell Line, Tumor (PMID 33207735)
- [beta-hexachlorocyclohexane affects glutathione metabolic process] which results in increased abundance of Glutathione Disulfide, in Hep G2 Cells (PMID 33207735)
- [beta-hexachlorocyclohexane affects glutathione metabolic process] which results in increased abundance of Glutathione Disulfide, in Prostate, Cell Line, Tumor (PMID 33207735)
- beta-hexachlorocyclohexane results in decreased head development, in Head (PMID 25095280)
- beta-hexachlorocyclohexane results in increased head development, in Head (PMID 31708466)
- beta-hexachlorocyclohexane affects hypermethylation of CpG island, in Leukocytes (PMID 25585924)
- beta-hexachlorocyclohexane affects insulin secretion, in Insulin-Secreting Cells (PMID 27266903)
- beta-hexachlorocyclohexane affects lactate metabolic process, in Hep G2 Cells (PMID 33207735)
- beta-hexachlorocyclohexane affects lactate metabolic process, in Prostate, Cell Line, Tumor (PMID 33207735)
- [beta-hexachlorocyclohexane affects lactate metabolic process] which results in increased abundance of Lactic Acid, in Hep G2 Cells (PMID 33207735)
- [beta-hexachlorocyclohexane affects lactate metabolic process] which results in increased abundance of Lactic Acid, in Prostate, Cell Line, Tumor (PMID 33207735)
- beta-hexachlorocyclohexane results in increased negative regulation of DNA-binding transcription factor activity, in Osteoblasts, Cell Line, Tumor (PMID 26022396)
- [beta-hexachlorocyclohexane results in increased negative regulation of DNA-binding transcription factor activity] which results in decreased susceptibility to Dihydrotestosterone, in Osteoblasts, Cell Line, Tumor (PMID 26022396)
- beta-hexachlorocyclohexane results in decreased positive regulation of ATP biosynthetic process, in Hep G2 Cells (PMID 28397872)
- beta-hexachlorocyclohexane results in increased positive regulation of intracellular estrogen receptor signaling pathway, in Osteoblasts, Cell Line, Tumor (PMID 26022396)
- beta-hexachlorocyclohexane results in decreased positive regulation of mitochondrial membrane potential, in Hep G2 Cells (PMID 28397872)
- beta-hexachlorocyclohexane results in decreased positive regulation of mitochondrion organization, in Hep G2 Cells (PMID 28397872)
- beta-hexachlorocyclohexane results in decreased progesterone receptor signaling pathway, in Osteoblasts, Cell Line, Tumor (PMID 26022396)
- [beta-hexachlorocyclohexane results in decreased progesterone receptor signaling pathway] which results in decreased susceptibility to 16 alpha-ethyl-21-hydroxy-19-nor-4-pregnene-3,20-dione, in Osteoblasts, Cell Line, Tumor (PMID 26022396)
- beta-hexachlorocyclohexane affects reactive oxygen species metabolic process, in Hep G2 Cells (PMID 33207735)
- beta-hexachlorocyclohexane affects reactive oxygen species metabolic process, in Prostate, Cell Line, Tumor (PMID 33207735)
- [beta-hexachlorocyclohexane affects reactive oxygen species metabolic process] which results in increased abundance of Reactive Oxygen Species, in Hep G2 Cells (PMID 33207735)
- [beta-hexachlorocyclohexane affects reactive oxygen species metabolic process] which results in increased abundance of Reactive Oxygen Species, in Prostate, Cell Line, Tumor (PMID 33207735)
- beta-hexachlorocyclohexane affects regulation of thyroid-stimulating hormone secretion, in Serum (PMID 19750101)
- beta-hexachlorocyclohexane affects thyroid hormone metabolic process, in Serum (PMID 19750101)
